Relations of Homo sapiens FAM229B in Comparative Toxicogenomics Database, through Pathway Commons

FAM229B is affected by S-(1,2-dichlorovinyl)-L-cysteine [PMID 35811015]; aflatoxin B1 [PMID 27153756]; all-trans-retinoic acid [PMID 33167477]; benzo[a]pyrene [PMID 27901495]; bisphenol A [PMID 31601247]; cadmium atom [PMID 35301059]; cyclosporin A [PMID 25562108]; dicrotophos [PMID 28302478]; diethylstilbestrol [PMID 36621641]; malathion [PMID 37047231]; methyl methanesulfonate [PMID 23649840]; methylmercury chloride [PMID 28001369]; sunitinib [PMID 31533062]; tris(2-butoxyethyl) phosphate [PMID 29024780]; valproic acid [PMID 19101580, 25979313, 29154799, 29427782]; vorinostat [PMID 27188386].